2-methoxy-6-(all-trans-octaprenyl)phenol + prephenate + A + H(+) = 2-methoxy-6-(all-trans-octaprenyl)benzene-1,4-diol + 3-phenylpyruvate + AH2 + CO2
Rhea reaction RHEA:81683

Left side:
- 2-methoxy-6-(all-trans-octaprenyl)phenol: CHEBI:1235; formula C47H72O2, charge 0; SMILES COc1cccc(C/C=C(\C)CC/C=C(\C)CC/C=C(\C)CC/C=C(\C)CC/C=C(\C)CC/C=C(\C)CC/C=C(\C)CCC=C(C)C)c1O
- prephenate [(1s,4s)-prephenate(2−)]: CHEBI:29934; formula C10H8O6, charge -2; SMILES O=C([O-])C(=O)C[C@]1(C(=O)[O-])C=C[C@@H](O)C=C1
- A [hydrogen acceptor]: CHEBI:13193; formula R, charge 0; SMILES *
- H(+) [hydron]: CHEBI:15378; formula H, charge 1; SMILES [H+]
Right side:
- 2-methoxy-6-(all-trans-octaprenyl)benzene-1,4-diol [6-methoxy-2-octaprenylhydroquinone]: CHEBI:60655; formula C47H72O3, charge 0; SMILES COc1cc(O)cc(C/C=C(\C)CC/C=C(\C)CC/C=C(\C)CC/C=C(\C)CC/C=C(\C)CC/C=C(\C)CC/C=C(\C)CCC=C(C)C)c1O
- 3-phenylpyruvate [keto-phenylpyruvate]: CHEBI:18005; formula C9H7O3, charge -1; SMILES O=C([O-])C(=O)Cc1ccccc1
- AH2 [hydrogen donor]: CHEBI:17499; formula H2R, charge 0; SMILES [H]*[H]
- CO2 [carbon dioxide]: CHEBI:16526; formula CO2, charge 0; SMILES O=C=O
Reaction SMILES (left to right): COC1=CC=CC(C/C=C(\C)CC/C=C(\C)CC/C=C(\C)CC/C=C(\C)CC/C=C(\C)CC/C=C(\C)CC/C=C(\C)CCC=C(C)C)=C1O.[H][C@]1(O)C=C[C@@](CC(=O)C(=O)[O-])(C(=O)[O-])C=C1.*.[H+]>>COC1=CC(O)=CC(C/C=C(\C)CC/C=C(\C)CC/C=C(\C)CC/C=C(\C)CC/C=C(\C)CC/C=C(\C)CC/C=C(\C)CCC=C(C)C)=C1O.O=C([O-])C(=O)CC1=CC=CC=C1.[H]*[H].O=C=O
Status: approved, chemically balanced.
Cross-references: EcoCyc RXN-24717; MetaCyc RXN-24717
Specific form of: a 2-methoxy-6-(all-trans-polyprenyl)phenol + prephenate + A + H(+) = a 2-methoxy-6-(all-trans-polyprenyl)benzene-1,4-diol + 3-phenylpyruvate + AH2 + CO2 (RHEA:81679)

Enzymes curated in Swiss-Prot (2 proteins, 1 organisms):
- Escherichia coli (strain K12): ubiV, Ubiquinone biosynthesis hydroxylase UbiV (P45475; physiological direction left-to-right; experimental; PMID:38507448); ubiU, Ubiquinone biosynthesis hydroxylase UbiU (P45527; physiological direction left-to-right; experimental; PMID:38507448)

Literature: PMID:38507448, PMID:31289180
